Organism: Pseudomonas aeruginosa PAO1
Source: PAMDB

Proteins:
2,3,4,5-tetrahydropyridine-2,6-dicarboxylate N-succinyltransferase (dapD, PA3666); Acetylornithine/succinyldiaminopimelate aminotransferase (argD, PA0895); Aerobic C4-dicarboxylate transport protein (dctA, PA1183); Aromatic-amino-acid aminotransferase (tyrB, PA3139); Aspartate-semialdehyde dehydrogenase (asd, PA3117); Diaminopimelate decarboxylase (lysA, PA5277); Diaminopimelate epimerase (dapF, PA5278); Dihydrodipicolinate reductase (dapB, PA4759); Dihydrodipicolinate synthase (dapA, PA1010); Glutamate/aspartate periplasmic-binding protein (gltI, PA1342); Glutamate/aspartate transport ATP-binding protein gltL (gltL, PA1339); Glutamate/aspartate transport system permease protein gltJ (gltJ, PA1341); Glutamate/aspartate transport system permease protein gltK (gltK, PA1340); Lysine-sensitive aspartokinase 3 (lysC, PA0904); Proton glutamate symport protein (gltP, PA5479); Succinyl-diaminopimelate desuccinylase (dapE, PA1162); UDP-N-acetylmuramoyl-L-alanyl-D-glutamate--2,6-diaminopimelate ligase (murE, PA4417); UDP-N-acetylmuramoyl-tripeptide--D-alanyl-D-alanine ligase (murF, PA4416)

Metabolites:
(2S,4S)-4-Hydroxy-2,3,4,5-tetrahydrodipicolinate; (S)-2,3,4,5-tetrahydrodipicolinate; 2,3-Dihydrodipicolinic acid; ADP; Acetyl-CoA; Adenosine triphosphate; Carbon dioxide; Coenzyme A; D-Alanyl-D-alanine; Diaminopimelic acid; Hydrogen ion; L-Aspartate-semialdehyde; L-Aspartic acid; L-Aspartyl-4-phosphate; L-Glutamate; L-Homoserine; L-Lysine; Meso-2,6-Diaminoheptanedioate; N-Acetyl-L-glutamate 5-semialdehyde; N-Acetylornithine; N-Succinyl-2-amino-6-ketopimelate; N-Succinyl-L,L-2,6-diaminopimelate; NAD; NADH; NADP; NADPH; Oxoadipic acid; Oxoglutaric acid; Phosphate; Pyruvic acid; Succinic acid; Succinyl-CoA; Tetrahydrodipicolinate; UDP-N-Acetylmuramoyl-L-alanyl-D-gamma-glutamyl-meso-2,6-diaminopimelate; UDP-N-Acetylmuramoyl-L-alanyl-D-glutamate; UDP-N-Acetylmuramoyl-L-alanyl-D-glutamyl-L-lysyl-D-alanyl-D-alanine; UDP-N-Acetylmuramoyl-L-alanyl-D-glutamyl-meso-2,6-diaminoheptanedioate; UDP-N-Acetylmuramoyl-L-alanyl-gamma-D-glutamyl-L-lysine; Water; alpha-Ketoglutarate

Reactions of these enzymes among the pathway's metabolites:
1. L-Aspartic acid + Adenosine triphosphate + Water => Adenosine diphosphate + Phosphate + Hydrogen ion + L-Aspartic acid + ADP; enzyme: Glutamate/aspartate periplasmic-binding protein (gltI), Glutamate/aspartate transport ATP-binding protein gltL (gltL), Glutamate/aspartate transport system permease protein gltJ (gltJ)
2. L-Aspartic acid + Adenosine triphosphate => Adenosine diphosphate + L-Aspartyl-4-phosphate + ADP; enzyme: Lysine-sensitive aspartokinase 3 (lysC)
3. (2S,4S)-4-hydroxy-2,3,4,5-tetrahydrodipicolinate + Hydrogen ion + NADPH + (2S,4S)-4-Hydroxy-2,3,4,5-tetrahydrodipicolinate => Water + NADP + (S)-2,3,4,5-tetrahydrodipicolinate; enzyme: Dihydrodipicolinate reductase (dapB)

Pathway: Lysine biosynthesis (PW000771, pae00300)